Organism: Pseudomonas aeruginosa PAO1
Location: Cytoplasmic Membrane
General function: signal transduction, phosphorylation
Specific function: phosphorelay sensor kinase activity, signal transducer activity, transferase activity, transferring phosphorus-containing groups, adenyl nucleotide binding

Protein: probable two-component sensor (PA2882)